MNXR201975: reaction in the MetaNetX namespace

Reaction: 2 PMF [side 1] + (R)-adrenaline [side 2] = 2 PMF [side 2] + (R)-adrenaline [side 1]
Mass and charge balanced. Transport between compartments.
Compounds:
- PMF (MNXM01; mnx:PMF), H, charge 1, SMILES [H+]
- (R)-adrenaline (MNXM31772; chebi:71406), C9H14NO3, charge 1, SMILES C[NH2+]C[C@H](O)C1=CC=C(O)C(O)=C1

The same reaction in each source database:
- Rhea 73751: (R)-adrenaline(in) + 2 H(+)(out) = (R)-adrenaline(out) + 2 H(+)(in)
